Pathway figure: A: control conditions
Paper: How does pressure overload cause cardiac hypertrophy and dysfunction? High-ouabain affinity cardiac Na+ pumps are crucial. Mordecai P. Blaustein. Am J Physiol Heart Circ Physiol. 2017 Nov 1;313(5):H919-H930. PMC5792198, F1

Caption: A: control conditions. Key transporters that link Na+ transport to Ca2+signaling in cardiomyocytes; for simplicity, plasma membrane (PM) Ca2+ channels and Ca2+ pumps (PMCA), are omitted. Na+/Ca2+ exchanger 1 (NCX1), governed primarily by the α2-Na+ pump (NKA)-generated local Na+ electrochemical gradient at the PM-sarcoplasmic reticulum (SR) junction (the PLasmERosome; shaded area) helps regulate the local cytosolic Ca2+ concentration ([Ca2+]CYT) and SR Ca2+ stores ([Ca2+]SR). B: the hypothesized changes in these mechanisms during pressure overload [transaortic constriction (TAC)]-induced cardiac hypertrophy (see text and Ref. ). Pressure overload (e.g., via TAC) activates the renin-angiotensin-aldosterone system (RAAS). This increases sympathetic nerve activity (SNA), which directly stimulates cardiomyocytes. RAAS activation also leads, via a hypothalamic-adrenocortical neurohumoral pathway, to elevation of plasma endogenous ouabain (EO), which selectively inhibits high-ouabain affinity α2-Na+ pumps, thereby enhancing NCX1-mediated net Ca2+ gain (see , left; acute effects of EO). This increases [Ca2+]SR, enhances Ca2+signaling, and augments contraction (i.e., it increases cardiac workload). Sustained high plasma EO binding to (perhaps nontransporting) α2-Na+ pumps also activates protein kinase (PK) cascades that lead to cardiac hypertrophy (see , right; chronic effects of EO). C: as discussed in this review, the dashed-line boxes indicate where the mechanisms in B are influenced by genetic engineering of α1- and α2-Na+ pumps and by treatment with Digibind. In C, the two red-bordered boxes surrounding α2-Na+ pumps refer to the evidence that TAC-induced cardiac hypertrophy is attenuated or prevented by the following genetic alterations: mutation of α2 to an ouabain-resistant form (test 1), knockout of α2 (test 2), or overexpression of α2-Na+ pumps (test 3). The five green-bordered boxes surrounding α1-Na+ pumps refer to the evidence that hypertrophy is unaffected by overexpression of (normally) ouabain-resistant α1-Na+ pumps (test 4) but is augmented by mutation of α1 to an ouabain-sensitive form in α2-ouabain-resistant mice (i.e., α1S/Sα2R/R or “SWAP” mice) (test 5). The single blue-bordered “Digibind” box surrounding EO refers to the evidence that, in SWAP mice, hypertrophy is prevented or reversed by immunoneutralization of ouabain with Digibind (test 6). See text for further details. RyR, ryanodine receptor.
